Pathway figure: Targeting to bile acid and lipid metabolism in NASH treatment
Paper: Targeting bile acids and lipotoxicity for NASH treatment. John Y. L. Chiang. Hepatol Commun. 2017 Dec;1(10):1002-1004. PMC5721403, F1
Text mining of the figure suggests these Homo sapiens genes: CYP27A1, ICAM1, MMP2, TIMP2, COL1A1, BAD, BAX, FGF19

Caption: Targeting to bile acid and lipid metabolism in NASH treatment. Bile acids are synthesized from cholesterol in hepatocytes. Cyp7a1 is the first and rate‐limiting enzyme in the classic bile acid synthesis pathway to synthesize CA and CDCA. Cyp8b1 is required for synthesis of CA. Cyp27a1 is involved in steroid side‐chain oxidation. The alternative pathway is initiated by Cyp27a1, followed by Cyp7b1. Bile acids are conjugated to amino acids glycine and taurine for secretion into bile. In mice, CDCA is converted to α‐ and β‐muricholic acids. CDCA activates FXR to induce a negative factor, SHP, which inhibits Cyp7a1 and Cyp8b1 gene transcription. Bile acids are stored in the gallbladder and secreted into the gastrointestinal tract for nutrient absorption. In the intestine, conjugated bile acids are deconjugated by bacterial BSH and bacterial 7‐dehydroxylase activities convert CA and CDCA to DCA and LCA, respectively. In the ileum, FXR induces FGF15 (or human FGF19). Bile acids and FGF15/FGF19 are secreted into portal blood for circulation to the liver. In hepatocytes, FGF15 and FGF19 activate the FGF receptor 4/β‐Klotho complex to activate cJun/ERK1/2 of the MAPK pathway to inhibit Cyp7a1 gene transcription. Conjugated bile acid‐activated S1PR2 may also be involved in inhibiting Cyp7a1. In NAFLD and NASH, hepatic bile acid and lipid metabolisms are impaired to accumulate toxic bile acids and lipids along with cholestatic liver injury. Ceramides and diacylglycerols have been linked to insulin resistance in diabetes. FGF19 and M70 inhibit bile acid synthesis and reduce bile acid hydrophobicity. FGF19 and M70 stimulate fatty acid oxidation and inhibit fatty acid synthesis to reduce lipogenesis, ceramides, and diacylglycerol and to increase unoxidized‐cardiolipins in mitochondria; reduced ROS reduces inflammatory cytokines and chemokines (CCl2, Ccr2, IL‐1β, Tnf‐α), fibrosis markers (Col1a1, Timp2), and apoptosis markers (Bax, Bad). In colon, activation of TGR5 stimulates cAMP and secretion of GLP‐1 to improve insulin sensitivity. Abbreviations: BSH, bile salt hydrolase; CA, cholic acid; cAMP, cyclic adenosine monophosphate; CCl2, (C‐C motif) ligand 2; Ccr2, (C‐C motif) receptor 2; CDCA, chenodeoxycholic acid; Col1a1, collagen, type I, alpha 1; Cyp27a1, mitochondria sterol 27‐hydroxylase; Cyp7a1, cholesterol 7α‐hydroxylase; Cyp7b1, oxysterol 7α‐hydroxylase; Cyp8b1, sterol 12α‐hydroxylase; DAG, dystroglycan; DCA, deoxycholic acid; ERK, extracellular signal‐regulated kinase; GLP‐1, glucagon‐like peptide‐1; Icam1, intercellular cell adhesion molecule 1; IL‐1β, interleukin‐1β; LCA, lithocholic acid; MAPK, mitogen‐activated protein kinase; Mmp2, matrix metalloproteinase 2; Nlrp3, nucleotide‐binding domain and leucine‐rich repeat containing protein 3; NTCP, sodium‐taurocholate cotransporting polypeptide; Ostα/β, organic solute transporter alpha/beta; ROS, reactive oxygen species; S1PR2, sphingosine‐1‐phosphate receptor 2; SHP, small heterodimer partner; TCA, trichloroacetic acid; TCDCA, taurochenodeoxycholic acid; TDCA, taurodeoxycholic acid; TGR5, G protein‐coupled bile acid receptor 1; Timp2, tissue inhibitor of metalloproteinase 2; TLCA, taurolithocholic acid; Tnf‐α, tumor necrosis factor alpha; UDCA, ursodeoxycholic acid.
